MNXR193108: reaction in the MetaNetX namespace

Reaction: a ResA protein with an internal disulfide bridge + a reduced thioredoxin = a ResA protein with reduced cysteine residues + an oxidized thioredoxin
Mass and charge balanced.
Compounds:
- a ResA protein with an internal disulfide bridge (MNXM1134615; metacycM:Oxidized-ResA-Proteins), C10H12N4O4S2*4, charge 0, SMILES [*]NC1CSSCC(C([*])=O)NC(=O)C([*])NC(=O)C([*])NC1=O
- a reduced thioredoxin (MNXM741335; metacycM:Red-Thioredoxin), C10H14N4O4S2*4, charge 0, SMILES [*]NC(CS)C(=O)NC([*])C(=O)NC([*])C(=O)NC(CS)C([*])=O
- a ResA protein with reduced cysteine residues (MNXM1134753; metacycM:Reduced-ResA-Proteins), C10H14N4O4S2*4, charge 0, SMILES [*]NC(CS)C(=O)NC([*])C(=O)NC([*])C(=O)NC(CS)C([*])=O
- an oxidized thioredoxin (MNXM729078; metacycM:Ox-Thioredoxin), C10H12N4O4S2*4, charge 0, SMILES [*]NC1CSSCC(C([*])=O)NC(=O)C([*])NC(=O)C([*])NC1=O

The same reaction in each source database:
- MetaCyc RXN-21406: a ResA protein with reduced cysteine residues + an oxidized thioredoxin <= a ResA protein with an internal disulfide bridge + a reduced thioredoxin
